ZDHHC1 promotes activation of the NLRP3 inflammasome by mediating palmitoylation of NLRP3, leading to NLRP3 phosphorylation by LATS1 and activation of NLRP3 by NEK7 (Human)
GO-CAM causal activity model. Organism: Homo sapiens.
Gene products: LATS1, NEK7, NLRP3, ZDHHC1

Steps, upstream to downstream:
1. molecular sensor activity, enabled by NLRP3 [PMID 16407889, PMID 18604214]
   occurs in: cytosol [PMID 11786556]
   part of: NLRP3 inflammasome complex assembly [PMID 35114687, PMID 35254907]
   directly positively regulates (+) step 5 (NLRP3 signaling adaptor activity) [PMID 16407889, PMID 18604214]
2. protein-cysteine S-palmitoyltransferase activity, enabled by ZDHHC1 [PMID 39173637]
   input: NLRP3 [PMID 39173637]
   part of: positive regulation of NLRP3 inflammasome complex assembly [PMID 39173637]
   provides input for step 3 (LATS1 protein serine/threonine kinase activity) [PMID 39173637]
3. protein serine/threonine kinase activity, enabled by LATS1 [PMID 39173637]
   input: NLRP3 [PMID 39173637]
   occurs in: microtubule organizing center [PMID 39173637]
   part of: positive regulation of NLRP3 inflammasome complex assembly [PMID 39173637]
   directly positively regulates (+) step 4 (NEK7 molecular function activator activity) [PMID 39173637]
4. molecular function activator activity, enabled by NEK7 [PMID 31189953]
   happens during: mitotic interphase [PMID 31189953]
   input: NLRP3 [PMID 31189953]
   occurs in: microtubule organizing center [PMID 17586473]
   part of: positive regulation of NLRP3 inflammasome complex assembly [PMID 31189953]
   directly positively regulates (+) step 5 (NLRP3 signaling adaptor activity) [PMID 31189953]
5. signaling adaptor activity, enabled by NLRP3 [PMID 35114687, PMID 35254907]
   input: NLRP3 [PMID 35114687, PMID 35254907]
   occurs in: microtubule organizing center [PMID 28656979]
   part of: NLRP3 inflammasome complex assembly [PMID 35114687, PMID 35254907]